Pathway figure: Phosphoproteome analysis links protein phosphorylation to cellular remodeling and metabolic adaptation during Magnaporthe oryzae appressorium development
Paper: Phosphoproteome analysis links protein phosphorylation to cellular remodeling and metabolic adaptation during Magnaporthe oryzae appressorium development. William L. Franck, et al. J Proteome Res. ;14(6):2408-2424. PMC4838196, F3
Automatic matches of the figure's words to Homo sapiens gene names (unchecked): GDE1, SLA2, CAP1, PSD2, ATG10, ATG3, ATG5, ATG7, ATG12, ATG13, GSG1, SNX4, PGM2

Caption: Protein interaction networks incorporating transcriptomic, proteomic and phosphoproteomic data for proteins related to the actin cytoskeleton (A), phospholipid metabolism (B), autophagy (C), glycogen and trehalose metabolism (D) and the cell wall integrity pathway (E). Node border lines indicate the presence of a transcript (solid line, transcript detected; dashed line, no transcript observed). Node border color represents regulation at the transcript level (green, transcript up-regulated; red, transcript down-regulated). Node color represents regulation at the protein level (white, no protein detected; grey, protein detected; green, protein up-regulated; and red, protein down-regulated). The color of inset circles represents phosphosite regulation (white; phosphosite observed; green, phosphosite up-regulated; red, phosphosite down-regulated; and yellow, both up- and down-regulation of phosphosite(s) observed). See text for details regarding network generation. Ortholog information for each node can be found in .
